# PPBP
Organism: Homo sapiens

Complexes listed under this subunit:
1. PPBP x4 [PDB; PDB:1nap, PDB:1tvx]